MNXR179183: Dipeptide transport via ABC system (ala-asp) (periplasm)

Reaction: H(+) (MNXM1) [side 1] + ADP (MNXM40333) [side 1] + L-ala-L-asp (MNXM527714) [side 1] + phosphate (MNXM9) [side 1] = ATP (MNXM3) [side 1] + L-ala-L-asp (MNXM527714) [side 2] + H2O (WATER) [side 1]
Mass and charge balanced. Transport between compartments.

The same reaction in each source database:
- ModelSEED rxn30259 (Dipeptide transport via ABC system (ala-asp) (periplasm); DIPEPADabctpp; Dipeptide transport via ABC system (ala-asp)): H2O [inside] + ATP [inside] + L-ala-L-asp [outside] = ADP [inside] + Phosphate [inside] + H+ [inside] + L-ala-L-asp [inside]
